Magnesium promotes osteogenesis
Research progress on osteoclast regulation by biodegradable magnesium and its mechanism. Wangwei Zhu, et al. Regen Biomater. 2025;12(NA). PMC12092085, F1

Mechanism by which magnesium promotes osteogenesis. (A) Schematic showing how the TRPM7/PI3K signalling pathway mediated by magnesium ions promotes osteogenesis and resistance to alkaline stress-induced cytotoxicity in human osteoblasts. Adapted and reproduced from Ref. [1] Copyright © 2017 Acta Materialia Inc. Published by Elsevier Ltd All rights reserved. (B) Schematics showing the release of Mg2+ through Mg2+ transporters or channels (i.e. MAGT 1 and TRPM 7) and the promotion of CGRP-vesicle accumulation and exocytosis. The CGRP released by DRGs in turn activates the CGRP receptor (composed of CALCRL and RAMP 1) in PDLSCs, which triggers the phosphorylation of CREB 1 via cAMP and promotes the expression of genes that contribute to osteogenic differentiation. Adapted and reproduced from Ref. [2]. (C) Schematic showing the mechanism by which Mg2+ regulates macrophages and mesenchymal stem cells during bone healing. Figure is licenced under CC by-NC-ND 4.0 [3]. Copyright © 2021, the Author(s)

Text mining of the figure suggests these Homo sapiens genes: TRPM7, SP7, MSC
